PHF20: pathway-derived functional interactions
Reactome functional interaction network. Organism: Homo sapiens.

- PHF20 acts on [catalysis] H4C1.
- PHF20 inhibits (-) [inhibition, same complex, shared input] TP53.
- PHF20 inhibits (-) [inhibition] MDM2, MDM4.
- PHF20 is acted on by [catalysis] AKT1.
- PHF20 is acted on by [expression control] E2F6, MAX, USF1.
- PHF20 is functionally linked, without direction, to [same complex, shared input] HCFC1, KANSL1, KANSL2, KANSL3, KAT8, MCRS1, OGT, WDR5.